OptFlux repository model iCyp752: Cysteine and methionine metabolism
Organism: an organism that the file does not name
15 reactions and 14 genes.
The model file names no subsystems; reactions are grouped by the subsystem or pathway that their identifiers have in BiGG, VMH, KEGG or MetaCyc, so a group may be only a fragment of its pathway.

1. S-Adenosyl-L-homocysteine hydrolase (rxn00141), EC 3.3.1.1
   H2O + S-Adenosyl-homocysteine => Homocysteine + Adenosine  (cytosol)
   Genes: PCC8801_2366

2. 5-Methyltetrahydrofolate:L-homocysteine S-methyltransferase (rxn00693), EC 2.1.1.13
   Homocysteine + 5-Methyltetrahydrofolate => H+ + L-Methionine + Tetrahydrofolate  (cytosol)
   Genes: PCC8801_2495

3. ATP:L-methione S-adenosyltransferase (rxn00126), EC 2.5.1.6
   H2O + ATP + L-Methionine => Phosphate + PPi + S-Adenosyl-L-methionine  (cytosol)
   Genes: PCC8801_1832

4. S-Adenosyl-L-methionine carboxy-lyase (rxn00127), EC 4.1.1.50
   H+ + S-Adenosyl-L-methionine => CO2 + S-Adenosylmethioninamine  (cytosol)
   Genes: PCC8801_1001

5. S-Adenosylmethioninamine:putrescine 3-aminopropyltransferase (rxn02061), EC 2.5.1.16
   S-Adenosylmethioninamine + Spermidine => H+ + 5-Methylthioadenosine + Spermine  (cytosol)
   Genes: PCC8801_2020

6. 5'-Methylthioadenosine:orthophosphate (rxn01022), EC 2.4.2.28
   Phosphate + 5-Methylthioadenosine => Adenine + methylthioribose-1-phosphate  (cytosol)
   Genes: PCC8801_4009

7. 5-Methylthio-5-deoxy-D-ribose-1-phosphate ketol-isomerase (rxn03057), EC 5.3.1.23
   methylthioribose-1-phosphate <=> methylthioribulose-1-phosphate  (cytosol)
   Genes: PCC8801_3396

8. S-Methyl-5-thio-D-ribulose-1-phosphate hydro-lyase (rxn05104), EC 4.2.1.109
   methylthioribulose-1-phosphate => H2O + 2,3-diketo5-methylthio-1-phosphopentane  (cytosol)
   Genes: PCC8801_1578

9. S-Adenosylmethioninamine:putrescine 3-aminopropyltransferase (rxn01406), EC 2.5.1.16
   S-Adenosylmethioninamine + Putrescine => H+ + 5-Methylthioadenosine + Spermidine  (cytosol)
   Genes: PCC8801_2020

10. N-Formyl-L-methionine amidohydrolase (rxn00455), EC 3.5.1.31
   H2O + N-Formyl-L-methionine => L-Methionine + Formate  (cytosol)
   Genes: PCC8801_3965

11. serine O-acetyltransferase (rxn00423), EC 2.3.1.30
   Acetyl-CoA + L-Serine <=> CoA + O-Acetyl-L-serine  (cytosol)
   Genes: PCC8801_1135 or PCC8801_1779

12. O3-Acetyl-L-serine acetate-lyase (adding hydrogen sulfide) (rxn00649), EC 2.5.1.47
   H2S + O-Acetyl-L-serine => H+ + Acetate + L-Cysteine  (cytosol)
   Genes: PCC8801_0433 or PCC8801_2094

13. 1,2-dihydroxy-5-(methylthio)pent-1-en-3-one:oxygen oxidoreductase (rxn05092), EC 1.13.11.54
   O2 + 1,2-dihydroxy-3-keto-5-methylthiopentene => H+ + Formate + 4-methylthio 2-oxobutyrate  (cytosol)
   Genes: PCC8801_1146

14. Acetyl-CoA:L-homoserine O-acetyltransferase (rxn01303), EC 2.3.1.31
   Acetyl-CoA + L-Homoserine <=> CoA + O-Acetyl-L-homoserine  (cytosol)

15. O-Acetyl-L-homoserine acetate-lyase (adding methanethiol) (rxn00952), EC 2.5.1.47
   H2S + O-Acetyl-L-homoserine => H+ + Acetate + Homocysteine  (cytosol)
   Genes: PCC8801_0433 or PCC8801_2094